Pathway figure: Novel perspectives on the therapeutic role of cryptotanshinone in the management of stem cell behaviors for high-incidence diseases
Paper: Novel perspectives on the therapeutic role of cryptotanshinone in the management of stem cell behaviors for high-incidence diseases. Xiaomeng Guo, et al. Front Pharmacol. 2022;13:971444. PMC9420941, F5
Candidate Homo sapiens genes, from OCR of the figure and alias matching: RHO, TAOK2, TAOK3, TAOK1, FGF19, FGFR4, AMOT, INF2, SAV1, LATS1, LATS2, AJUBA, MS2
Candidate Mus musculus genes, from OCR of the figure and alias matching: Rho, Taok2, Taok3, Taok1, Fgfr4, Amot, Inf2, Sav1, Lats1, Lats2, Ajuba, Yaa, Ms2, Lat

Caption: Representative scheme illustrating CTS’s inhibitory role in the proliferation of NSCL CSCs by regulating the Hippo signaling pathway for the treatment of non-small cell lung cancer.
